probable glutathione S-transferase (PA0473); also called psfA

Organism: Pseudomonas aeruginosa PAO1
Location: Cytoplasmic
Specific function: protein binding

Gene Ontology
Function: protein binding